# Transferred to 1.17.98.3
EC 1.2.99.9
Class: Oxidoreductases > Acting on the aldehyde or oxo group of donors > With unknown physiological acceptors

Comment
Transferred entry: formate dehydrogenase (coenzyme F420). Now EC 1.17.98.3, formate dehydrogenase (coenzyme F420)

History
EC 1.2.99.9 created 2014, deleted 2017
